Enzyme: CHKA
Organism: Homo sapiens
Modification: phosphorylation
Protein name: Choline kinase alpha

Substrates and sites (the sources may list a subunit or partner of the modifying enzyme):
1. DEPTOR: Ser286 [SIGNOR, Sparser; PMID 22017875]; Ser287 [SIGNOR, Sparser; PMID 22017875]
2. PLIN2: Tyr232 [SIGNOR; PMID 34929314]
3. PLIN3: Tyr251 [SIGNOR; PMID 34929314]